Pathway: L-histidine degradation into L-glutamate
Organism: Fervidobacterium nodosum (strain ATCC 35602 / DSM 5306 / Rt17-B1)

Class: Amino-acid degradation

Sub-pathway: N-formimidoyl-L-glutamate from L-histidine
Step 2 of 3: Urocanate hydratase, gene hutU (Fnod_1461), UniProt A7HN21, EC 4.2.1.49
  4-imidazolone-5-propanoate = trans-urocanate + H2O [RHEA:13101]
  Cofactors: NAD(+)
  Location: Cytoplasm
  Function: Catalyzes the conversion of urocanate to 4-imidazolone-5-propionate.
  Evidence for the pathway: by sequence model
